Schematic model depicting the potential preventative effects of RA against AP-1–dependent activation of COX-2 expression
Rosmarinic Acid Antagonizes Activator Protein-1–Dependent Activation of Cyclooxygenase-2 Expression in Human Cancer and Nonmalignant Cell Lines. Kristen A. Scheckel, et al. J Nutr. 2008 Nov;138(11):2098-2105. PMC3151436, F7

A schematic model depicting the potential preventative effects of RA against AP-1–dependent activation of COX-2 expression. Under the current model, several stimuli, including TPA, may activate signaling cascades that lead to the subsequent activation of mitogen-activated protein kinase pathways, including the ERK1/2. The ERK1/2 pathway contributes to the recruitment of members of the AP-1 factor, which comprises members of the Jun and Fos family of transcription factors, to the COX-2 promoter. RA may exert preventative effects against the induction of COX-2 transcription by antagonizing the activation of ERK1/2 and the recruitment of AP-1 factors to the CRE harbored in the proximal COX-2 promoter. Arrows indicate activation and the bar indicates repression by RA. Thr-202 and Tyr-204 indicate phosphorylation sites on ERK1/2. The +1 indicates the initiation of transcription of the COX-2 gene.
